# zinc finger protein ZIC 1
KEGG ortholog K09224
Symbol: ZIC1

Diseases:
  Dandy-Walker syndrome (H01678)
  Craniosynostoses (H02160)

Functional classification:
  KEGG Orthology (KO) > Brite Hierarchies > Protein families: genetic information processing > Transcription factors
  Transcription factors > Eukaryotic type > Zinc finger > Cys2His2 GLI-like

Genes in model organisms:
  Homo sapiens (human): ZIC1
  Mus musculus (house mouse): Zic1
  Rattus norvegicus (rat): Zic1
  Danio rerio (zebrafish): zic1

References:
  Mizugishi K et al. Molecular properties of Zic proteins as transcriptional regulators and their relationship to GLI proteins. J Biol Chem 276:2180-8 (2001) doi:10.1074/jbc.M004430200
  Knight RD and Shimeld SM. Identification of conserved C2H2 zinc-finger gene families in the Bilateria. Genome Biol 2:RESEARCH0016 (2001) doi:10.1186/gb-2001-2-5-research0016
